MNXR162167: Phospholipase D (16:0/16:0) (phosphatidylcholine)

Reaction: Phosphatidylcholine(16:0/16:0) (MNXM1093717) + H2O (WATER) = 1,2-dihexadecanoyl-sn-glycero-3-phosphate (MNXM731668) + choline (MNXM90)
Not balanced or not checked.

The same reaction in each source database:
- BiGG PLDPC_PALM_PALM_c (Phospholipase D (16:0/16:0) (phosphatidylcholine)): Choline C5H14NO + H+ + 1,2-dihexadecanoyl-sn-glycerol 3-phosphate = H2O H2O + Phosphatidylcholine(16:0/16:0)
